EC 2.1.1.90: methanol-corrinoid protein Co-methyltransferase (BRENDA)
Reaction: methanol + a [Co(I) methanol-specific corrinoid protein] = a [methyl-Co(III) methanol-specific corrinoid protein] + H2O
Class: Transferases > Transferring one-carbon groups > Methyltransferases
Synonyms: methanol cobalamin methyltransferase, methanol-coenzyme M-methyltransferase complex, methanol:5-hydroxy-benzimidazolylcobamide methyltransferase, methanol:5-hydroxybenzimidazolylcobamide methyltransferase, methyltransferase, methanol-cobalamin, MT 1, MT1, MtaB
MetaCyc pathways: methanogenesis from methanol
KEGG pathways: Methane metabolism; Microbial metabolism in diverse environments

Van der Meijden, P.; te Brömmelstroet, B.W.; Poirot, C.M.; van der Drift, C.; Vogels, G.D. Purification and properties of methanol:5-hydroxybenzimidazolylcobamide methyltransferase from Methanosarcina barkeri (1984), J. Bacteriol., 160, 629-635.
Organisms: Methanosarcina barkeri
Protein: mtaB (Q46EH3)
Natural substrates and products: methanol + 5-hydroxybenzimidazolylcobamide -> Co-methyl-Co-5-hydroxybenzimidazolylcobamide + H2O (one of the enzymes responsible for the transmethylation from methanol to coenzyme M)
Substrates and products: methanol + 5-hydroxybenzimidazolylcobamide -> Co-methyl-Co-5-hydroxybenzimidazolylcobamide + H2O
Cofactors: 5-hydroxybenzimidazolylcobamide (3-4 molecules bound, acting as methyl acceptor)
Metals and ions: Ba2+ (metal-free enzyme preparation has no activity, addition of Ba2+ restores 27% of the original activity); Ca2+ (metal-free enzyme preparation has no activity, addition of Ca2+ restores 35% of the original activity); Co2+ (metal-free enzyme preparation has no activity, addition of Co+ restores 46% of the original activity); Mg2+ (metal-free enzyme preparation has no activity, addition of Mg2+ restores 66% of the original activity); Mn2+ (metal-free enzyme preparation has no activity, addition of Mn2+ restores 27% of the original activity); Ni2+ (metal-free enzyme preparation has no activity, addition of Ni2+ restores 21% of the original activity); Sr2+ (metal-free enzyme preparation has no activity, addition of Sr2+ restores 20% of the original activity)
Activators (+): ATP (half-maximal activation at 0.16 mM ATP); reductive activation by a mixture of H2, ferredoxin needed in the reductive activation process; reductive activation by a mixture of H2, ferredoxin and hydrogenase but also by CO, ATP, GTP or CTP needed in the reductive activation process
Inhibitors (-): HgCl2 (1 mM, 90% inhibition); Na2SO3 (1 mM, 50% inhibition); NaNO2 (0.1 mM, 90% inhibition); NH4Cl (400 mM, 93% inhibition); O2 (inactivation by O2 and other oxidizing agents); pyridoxal 5'-phosphate (1 mM, 74% inhibition)
Subunits: trimer (alpha2,beta, 2 * 34000 + 1 * 53000, SDS-PAGE in presence of 2-mercaptoethanol)
Molecular weight: 34000 Da (alpha2,beta, 2 * 34000 + 1 * 53000, SDS-PAGE in presence of 2-mercaptoethanol); 53000 Da (alpha2,beta, 2 * 34000 + 1 * 53000, SDS-PAGE in presence of 2-mercaptoethanol); 122000 Da (PAGE with different gel concentrations)
pH optimum: 7.2 (assay at)
Temperature optimum: 37 °C (assay at)
Stability: presence of divalent cations e.g. Mg2+, Mn2+, Sr2+, Ca2+ or Ba2+ are required for stability
Oxidation stability: oxygen-sensitive

Van der Meijden, P.; van der Lest, C.; van der Drift, C.; Vogels, G.D. Reductive activation of methanol: 5-hydroxybenzimidazolylcobamide methyltransferase of Methanosarcina barkeri (1984), Biochem. Biophys. Res. Commun., 118, 760-766.
Organisms: Methanosarcina barkeri
Activators (+): reductive activation by a mixture of H2, ferredoxin needed in the reductive activation process

Van der Meijden, P.; Heythuysen, H.J.; Pouwels, A.; Houwen, F.; van der Drift, C.; Vogels, G.D. Methyltransferases involved in methanol conversion by Methanosarcina barkeri (1983), Arch. Microbiol., 134, 238-242.
Organisms: Methanosarcina barkeri
Cofactors: 5-hydroxybenzimidazolylcobamide
Oxidation stability: oxygen-sensitive

Van der Meijden, P.; van der Drift, C.; Vogels, G.D. Methanol conversion in Eubacterium limosum (1984), Arch. Microbiol., 138, 360-364.
Organisms: Eubacterium limosum, Methanothermobacter thermautotrophicus

Taylor, C.D.; Wolfe, R.S. A simplified assay for coenzyme M (HSCH2CH2SO3). Resolution of methylcobalamin-coenzyme M methyltransferase and use of sodium borohydride (1974), J. Biol. Chem., 249, 4886-4890.
Organisms: Methanobacterium bryantii

Sauer, K.; Thauer, R.K. Methanol:coenzyme M methyltransferase from Methanosarcina barkeri. Zinc dependence and thermodynamics of the methanol:cob(I)alamin methyltransferase reaction (1997), Eur. J. Biochem., 249, 280-285.
Organisms: Methanosarcina barkeri
Protein: mtaB (Q46EH3)
Substrates and products: methanol + cob(I)alamin <=> methyl-cob(III)alamin + H2O (catalyzed by beta subunit MtaB alone)
Metals and ions: Zn2+ (beta subunit MtaB contains 1 mol Zn2+/mol subunit, Zn2+ can be substituted by Co2+)
KM: 40 mM for methanol (beta subunit MtaB)
Cloning: expression of beta subunit MtaB in Escherichia coli

Sauer, K.; Harms, U.; Thauer, R.K. Methanol:coenzyme M methyltransferase from Methanosarcina barkeri. Purification, properties, and encoding genes of the corrinoid protein MT1 (1997), Eur. J. Biochem., 243, 670-677.
Organisms: Methanosarcina barkeri
Protein: mtaB (Q46EH3)
Substrates and products: methanol + 5-hydroxybenzimidazolylcobamide -> Co-methyl-Co-5-hydroxybenzimidazolylcobamide + H2O; methanol + cob(I)alamin -> methyl-cob(III)alamin + H2O
Cofactors: 5-hydroxybenzimidazolylcobamide (corrinoid protein)
Specific activity: 750 µmol/min/mg
Subunits: trimer (alpha2,beta, 2 * 49000 + 1 * 24000, beta subunit MtaB harbours the corrinoid prosthetic group)
Molecular weight: 24000 Da (alpha2,beta, 2 * 49000 + 1 * 24000, beta subunit MtaB harbours the corrinoid prosthetic group); 49000 Da (alpha2,beta, 2 * 49000 + 1 * 24000, beta subunit MtaB harbours the corrinoid prosthetic group)

Bose, A.; Pritchett, M.A.; Rother, M.; Metcalf, W.W. Differential regulation of the three methanol methyltransferase isozymes in Methanosarcina acetivorans C2A (2006), J. Bacteriol., 188, 7274-7283.
Organisms: Methanosarcina acetivorans
Natural substrates and products: analysis of mtaCB gene regulation in Methanosarcina acetivorans
Names used: methanol:5-hydroxy-benzimidazolylcobamide methyltransferase; MtaB

Pritchett, M.A.; Metcalf, W.W. Genetic, physiological and biochemical characterization of multiple methanol methyltransferase isozymes in Methanosarcina acetivorans C2A (2005), Mol. Microbiol., 56, 1183-1194.
Organisms: Methanosarcina acetivorans
Natural substrates and products: methanol + 5-hydroxybenzimidazolylcobamide -> Co-methyl-Co-5-hydroxybenzimidazolylcobamide + H2O (methanol catabolism in Methanosarcina species requires the concerted effort of methanol:5-hydroxybenzimidazolylcobamide methyltransferase (MtaB), a corrinoid-containing methyl-accepting protein (MtaC) and Co-methyl-5-hydroxybenzimidazolylcobamide:2-mercapto-ethanesulfonic acid methyltransferase (MtaA). Methanosarcina acetivorans possesses three operons encoding putative methanol-specific MtaB and corrinoid proteins: mtaCB1, mtaCB2 and mtaCB3. Deletion mutants lacking the three operons, in all possible combinations, are constructed and characterized. Strains deleted for any two of the operons grow on methanol, whereas strains lacking all three do not)

Hagemeier, C.H.; Krer, M.; Thauer, R.K.; Warkentin, E.; Ermler, U. Insight into the mechanism of biological methanol activation based on the crystal structure of the methanol-cobalamin methyltransferase complex (2006), Proc. Natl. Acad. Sci. USA, 103, 18917-18922.
Organisms: Methanosarcina barkeri
Protein: mtaB (Q46EH3)
Crystal structure: hanging drop vapor diffusion method, 2.5 A crystal structure of the methanol-activating MtaBC complex from Methanosarcina barkeri composed of the zinc-containing MtaB and the 5-hydroxybenzimidazolylcobamide-carrying MtaC subunits. Crystal structure of this complex organized as a (MtaBC)2 heterotetramer. MtaB folds as a TIM barrel and contains a novel zinc-binding motif. Zinc(II) lies at the bottom of a funnel formed at the C-terminal beta-barrel end and ligates to two cysteinyl sulfurs (Cys-220 and Cys-269) and one carboxylate oxygen (Glu-164)
Names used: MtaB

Opulencia, R.B.; Bose, A.; Metcalf, W.W. Physiology and posttranscriptional regulation of methanol:coenzyme M methyltransferase isozymes in Methanosarcina acetivorans C2A (2009), J. Bacteriol., 191, 6928-6935.
Organisms: Methanosarcina acetivorans
Expression: methanol-specific methyltransferase MT1 isozymes are encoded by three operons mtaCB1, mtaCB2, and mtaCB3. When expressed from the strong PmtaC1 or PmtaC2 promoter, each of the MtaC and MtaB proteins supports growth and methane production at wild-type levels. In contrast, all mtaCB operons exhibit poorer growth and lower rates of methane production when PmtaC3 controlls their expression. All combinations of MtaC, MtaB, and MtaA can form functional methyltransferase MT1/MT2 complexes. Variations in enzyme activity correlate with differences in protein abundance. The mtaCBA transcripts show different stabilities, which are strongly influenced by the growth substrate

Hoeppner, A.; Thomas F, Rueppel, A.; Hensel, R.; Blankenfeldt W, Bayer P, Faust A. Structure of the corrinoid:coenzyme M methyltransferase MtaA from Methanosarcina mazei (2012), Acta Crystallogr. Sect. D, 68, 1549-1557.
Organisms: Methanosarcina mazei, Methanosarcina mazei DSM 3647
Protein: mtaA (Q8PXZ6) [Methanosarcina mazei]
Natural substrates and products: methanol + a [Co(I) methanol-specific corrinoid protein] -> a [methyl-Co(III) methanol-specific corrinoid protein] + H2O [Methanosarcina mazei, Methanosarcina mazei DSM 3647]
Metals and ions: Zinc (dependent on) [Methanosarcina mazei]
Names used: methanol-coenzyme M-methyltransferase complex [Methanosarcina mazei]; MtaB (part of the methanol-coenzyme M-methyltransferase complex) [Methanosarcina mazei]

Daas, P.J.; Hagen, W.R.; Keltjens, J.T.; van der Drift, C.; Vogels, G.D. Activation mechanism of methanol:5-hydroxybenzimidazolylcobamide methyltransferase from Methanosarcina barkeri (1996), J. Biol. Chem., 271, 22346-2251.
Organisms: Methanosarcina barkeri, Methanosarcina barkeri DSM 800
Natural substrates and products: methanol + a [Co(I) methanol-specific corrinoid protein] -> a [methyl-Co(III) methanol-specific corrinoid protein] + H2O (first of two enzymes involved in the transmethylation reaction from methanol to 2-mercaptoethanesulfonic acid in. The enzyme only binds the methyl group of methanol when the cobalt atom of its corrinoid prosthetic groups is present in the highly reduced Co(I) state. Formation of this redox state requires H2, hydrogenase, methyltransferase activation protein, and ATP. Purified enzyme contains 1.7 corrinoids per enzyme with cobalt in the fully oxidized Co(III) state. Water and N-3 of the 5-hydroxybenzimidazolyl base serve as the upper and lower ligands, respectively. Reduction to the Co(II) level is accomplished by H2 and hydrogenase. The cob(II)amide of the enzyme has the base coordinated at this stage. Subsequent addition of methyltransferase activation protein and ATP results in the formation of base-uncoordinated Co(II) enzyme) [Methanosarcina barkeri, Methanosarcina barkeri DSM 800]
Substrates and products: methanol + a [Co(I) methanol-specific corrinoid protein] -> a [methyl-Co(III) methanol-specific corrinoid protein] + H2O [Methanosarcina barkeri, Methanosarcina barkeri DSM 800]
Cofactors: corrinoid (the enzyme only binds the methyl group of methanol when the cobalt atom of its corrinoid prosthetic groups is present in the highly reduced Co(I) state. Formation of this redox state requires H2, hydrogenase, methyltransferase activation protein, and ATP. Purified enzyme contains 1.7 corrinoids per enzyme with cobalt in the fully oxidized Co(III) state. Water and N-3 of the 5-hydroxybenzimidazolyl base serve as the upper and lower ligands, respectively. Reduction to the Co(II) level is accomplished by H2 and hydrogenase. The cob(II)amide of the enzyme has the base coordinated at this stage. Subsequent addition of methyltransferase activation protein and ATP results in the formation of base-uncoordinated Co(II) enzyme) [Methanosarcina barkeri]
Metals and ions: Cobalt (the enzyme only binds the methyl group of methanol when the cobalt atom of its corrinoid prosthetic groups is present in the highly reduced Co(I) state. Formation of this redox state requires H2, hydrogenase, methyltransferase activation protein, and ATP) [Methanosarcina barkeri]; Iron (presence of 1.7 mol of non-heme iron per mol of enzyme) [Methanosarcina barkeri]; Mg2+ (plays a role in binding of the corrinoid prosthetic group and in subunit association) [Methanosarcina barkeri]
Function: physiological function (first of two enzymes involved in the transmethylation reaction from methanol to 2-mercaptoethanesulfonic acid in Methanosarcina barkeri) [Methanosarcina barkeri]
Molecular weight: 121000 Da (gradient PAGE, gel filtration) [Methanosarcina barkeri]; 122000 Da (gel filtration) [Methanosarcina barkeri]
pH optimum: 7 (assay at) [Methanosarcina barkeri]
Temperature optimum: 37 °C (assay at) [Methanosarcina barkeri]
pI: 4.5 (isoelectric focusing) [Methanosarcina barkeri]
Names used: methanol:5-hydroxybenzimidazolylcobamide methyltransferase [Methanosarcina barkeri]; MT1 [Methanosarcina barkeri]

Dong, M.; Gonzalez, T.; Klems, M.; Steinberg, L.; Chen, W.; Papoutsakis, E.; Bahnson, B. In vitro methanol production from methyl coenzyme M using the Methanosarcina barkeri MtaABC protein complex (2017), Biotechnol. Prog., 33, 1243-1249 .
Organisms: Methanosarcina barkeri, Methanosarcina barkeri DSM 804
Protein: mtaA (Q48949), mtaB (Q46EH3), mtaC (Q46EH4) (subunits MtaA and MtaB and MtaC) [Methanosarcina barkeri, Methanosarcina barkeri DSM 804]
Natural substrates and products: methanol + cob(I)alamin <=> methyl-cob(III)alamin + H2O [Methanosarcina barkeri, Methanosarcina barkeri DSM 804]
Subunits: x * 49000 + x * 36000 + x * 24000, SDS-PAGE [Methanosarcina barkeri]
Cloning: expressed in Escherichia coli BL21 cells [Methanosarcina barkeri]
Purification: Ni-NTA column chromatography and Q Sepharose column chromatography [Methanosarcina barkeri]
Names used: methanol:coenzyme M methyltransferase [Methanosarcina barkeri]; methanol:CoM methyltransferase complex [Methanosarcina barkeri]; MtaABC [Methanosarcina barkeri]

Dziewit, L.; Pyzik, A.; Romaniuk, K.; Sobczak, A.; Szczesny, P.; Lipinski, L.; Bartosik, D.; Drewniak, L. Novel molecular markers for the detection of methanogens and phylogenetic analyses of methanogenic communities (2015), Front. Microbiol., 6, 694 .
Organisms: Methanomethylovorans hollandica, Methanosarcina barkeri, Methanosarcina mazei, Methanosphaera stadtmanae
Natural substrates and products: methanol + a [Co(I) methanol-specific corrinoid protein] -> a [methyl-Co(III) methanol-specific corrinoid protein] + H2O [Methanosarcina barkeri, Methanosarcina mazei, Methanosphaera stadtmanae, Methanomethylovorans hollandica]
Names used: methanol-5-hydroxybenzimidazolylcobamide Co-methyltransferase [Methanosarcina barkeri, Methanosarcina mazei, Methanosphaera stadtmanae, Methanomethylovorans hollandica]; MtaB [Methanosarcina barkeri, Methanosarcina mazei, Methanosphaera stadtmanae, Methanomethylovorans hollandica]

Fu, H.; Goettge, M.; Metcalf, W. Biochemical characterization of the methylmercaptopropionate Cob(I)alamin methyltransferase from Methanosarcina acetivorans (2019), J. Bacteriol., 201, e00130-19 .
Organisms: Methanosarcina acetivorans
Natural substrates and products: methanol + cob(I)alamin -> methylcob(III)alamin + H2O (methylation of free cob(I)alamin by methylmercaptopropionate, which is the physiologically relevant direction, is observed only in the presence of very high levels of methylmercaptopropionate)
Substrates and products: mercaptopropionate + methylcob(III)alamin -> ?; coenzyme M does not serve as a methyl acceptor. Methylation of cob(I)alamin with methanol, dimethylsulfide, dimethylamine, and methyl-CoM is not observed, even at high substrate concentrations
Metals and ions: Zn2+ (0.1 mM used in assay conditions)
KM: 0.0122 mM for methylcob(III)alamin (at pH 7.2, temperature not specified in the publication)
kcat: 0.315 s-1 for methylcob(III)alamin (at pH 7.2, temperature not specified in the publication)
kcat/KM: 26 mM-1 s-1 for methylcob(III)alamin (at pH 7.2, temperature not specified in the publication)
Purification: Strep-Tactin resin column chromatography and Superdex S200 gel filtration
Names used: Cob(I)alamin methyltransferase; MMPA:cob(I)alamin methyltransferase; MtpA